A biosynthetic gene cluster
Organism: Streptomyces rochei (NCBI taxon 1928)
Biosynthetic class: NRPS, Type I; PKS
Locus: AB088224.2, positions 4922-35881
Annotation: completeness unknown, quality questionable.

Genes, in cluster order
- lkcO (BAC76462.1; 296 aa, - strand): pyrroloquinoline quinone biosynthesis protein B
- lkcN (BAC76463.1; 364 aa, - strand): pyrroloquinoline quinone biosynthesis protein E. predicted role: biosynthetic; domains PF04055, Fer4_12, SPASM, TIGR04085
- lkcM (BAC76464.1; 90 aa, - strand): pyrroloquinoline quinone biosynthesis protein D. predicted role: biosynthetic; domains PqqD_RRE, PF05402
- lkcL (BAC76465.1; 242 aa, - strand): pyrroloquinoline quinone biosynthesis protein C. predicted role: biosynthetic; domains TIGR02111
- lkcK (BAC76466.1; 34 aa, - strand): pyrroloquinoline quinone biosynthesis protein A
- lkcJ (BAC76467.1; 545 aa, + strand): putative ABC transporter protein. predicted role: transport
- lkcI (BAC76468.1; 569 aa, + strand): putative ABC transporter protein. predicted role: transport
- lkcH (BAC76469.1; 184 aa, - strand): probable isochorismatase
- lkcG (BAC76470.1; 926 aa, - strand): type I polyketide synthase LkcG. predicted role: biosynthetic; domain order PKS_KS(Trans-AT-KS) - PKS_PP - Thioesterase
- lkcF (BAC76471.1; 2346 aa, - strand): type I polyketide synthase LkcF. predicted role: biosynthetic; domain order PKS_KR - ACP - PKS_KS(Trans-AT-KS) - PKS_KR - PKS_PP - PKS_KS(Trans-AT-KS)
- lkcE (BAC76472.1; 438 aa, - strand): amine oxidase LkcE
- lkcD (BAC76473.1; 293 aa, - strand): acyltransferase LkcD. predicted role: biosynthetic; domain order PKS_AT
- lkcC (BAC76474.1; 1862 aa, - strand): type I polyketide synthase LkcC. predicted role: biosynthetic; domain order PKS_KR - cMT - ACP - ACP - PKS_KS(Trans-AT-KS)
- lkcB (BAC76475.1; 276 aa, - strand): dehydratase LkcB. domain order PKS_DH
- lkcA (BAC76476.1; 1622 aa, - strand): multifunctional polyketide-peptide synthase LkcA. predicted role: biosynthetic; domain order Condensation_LCL - AMP-binding - PKS_PP - PKS_KS(Trans-AT-KS)

References: PMID 12791134, PMID 10954087, PMID 10767533, PMID 9836424

This cluster makes lankacidin C (MIBiG BGC0001100).

Compounds
- lankacidin C: C25H33NO7, 459.2257 Da; SMILES [H][C@]12C[C@]([H])(O)\C=C\C(\C)=C\C[C@]([H])(O)\C=C\C(\C)=C\[C@@]([H])(NC(=O)C(C)=O)[C@](C)(C(=O)O1)C(=O)[C@@H]2C; bioactivity: antibacterial, cytotoxic, immunosuppressive; database ids npatlas:NPA04098